IMMLG5521
Rattus norvegicus, Comparative Toxicogenomics Database, MeSH C561127

Interactions in context:
- IMMLG5521 inhibits the reaction [Carrageenan results in increased secretion of CXCL2 protein] (PMID 21549112)
- IMMLG5521 inhibits the reaction [Carrageenan results in increased secretion of CXCL8 protein] (PMID 21549112)
- IMMLG5521 inhibits the reaction [[Platelet Activating Factor co-treated with Cytochalasin B] results in increased secretion of GUSB protein] (PMID 23850278)
- IMMLG5521 inhibits the reaction [Carrageenan results in increased secretion of IL1B protein] (PMID 21549112)
- IMMLG5521 inhibits the reaction [Lipopolysaccharides results in increased secretion of IL1B protein] (PMID 23850278)
- IMMLG5521 inhibits the reaction [Carrageenan results in increased localization of RELA protein] (PMID 21549112)
- IMMLG5521 inhibits the reaction [Carrageenan results in increased secretion of TNF protein] (PMID 21549112)
- IMMLG5521 inhibits the reaction [Lipopolysaccharides results in increased secretion of TNF protein] (PMID 23850278)

Effects on cell and tissue processes:
- IMMLG5521 inhibits the reaction [[sephadex results in increased eosinophil activation involved in immune response] which results in increased positive regulation of eosinophil extravasation], in Lung, Eosinophils (PMID 22771447)
- IMMLG5521 inhibits the reaction [Carrageenan results in increased leukocyte chemotaxis involved in inflammatory response], in Lung, Leukocytes (PMID 21549112)
- IMMLG5521 inhibits the reaction [[sephadex results in increased neutrophil activation involved in immune response] which results in increased positive regulation of neutrophil extravasation], in Lung, Neutrophils (PMID 22771447)
- IMMLG5521 inhibits the reaction [Carrageenan results in increased positive regulation of cytokine production involved in immune response], in Lung (PMID 21549112)
- IMMLG5521 inhibits the reaction [[[Lipopolysaccharides results in increased positive regulation of cytokine production involved in inflammatory response] which results in increased positive regulation of interleukin-1 beta production] which results in increased secretion of IL1B protein], in RAW 264.7 Cells (PMID 23850278)
- IMMLG5521 inhibits the reaction [[[Lipopolysaccharides results in increased positive regulation of cytokine production involved in inflammatory response] which results in increased positive regulation of tumor necrosis factor production] which results in increased secretion of TNF protein], in RAW 264.7 Cells (PMID 23850278)
- IMMLG5521 inhibits the reaction [[Lipopolysaccharides results in increased positive regulation of nitric oxide biosynthetic process] which results in increased abundance of Nitric Oxide], in RAW 264.7 Cells (PMID 23850278)
